EC 3.5.1.2: glutaminase (BRENDA) (part 8 of 10)
Reaction: L-glutamine + H2O = L-glutamate + NH3

Subunits:
- The glutaminase fragment is composed of N-terminal and C-terminal domains, and a putative catalytic dyad of S64 and K67 is located in a cleft of the N-terminal domain; Micrococcus luteus [Yoshimune 2006]
- in absence of phosphate the enzyme exists as an inactive protomer, addition of phosphate results in activation and dimerization; Rattus norvegicus [Morehouse 1981]
- structure of ligand-free GAC, molecular replacement, overview. Accompanying tetramer assembly, conformational changes involving Phe327 are triggered, lifting the gating loop and exposing the active site; Homo sapiens [Cassago 2012]
- the glutaminase subunit TrpG, which adopts the triad G-type amidotransferase fold, and the synthase subunit TrpE, which adopts a complicated alpha/beta folding pattern, assemble to heterotetrameric (TrpE/TrpG)2-complexes. The sequence stretch L126-V127-A128-T129-R130-Y131 is localized between the catalytic triad Cys83-His175-Glu177 and the associated TrpE subunit, homology modeling based on the structure of Sulfolobus solfataricus TrpG; Thermotoga maritima [List 2012]
- x * 33000, SDS-PAGE; Anabaena sp., Geobacillus thermodenitrificans [Zhou 2008a, Shah 2019]
- x * 35000, SDS-PAGE; Synechocystis sp. PCC 6803, Bacillus amyloliquefaciens, Bacillus cereus [Zhou 2008b, Ye 2013, More 2018]
- x * 36000, SDS-PAGE; Anabaena sp. [Zhou 2008a]
- x * 37000, SDS-PAGE; Alcaligenes faecalis [Pandian 2015]
- x * 43000, SDS-PAGE; Micrococcus luteus [Nandakumar 1999]
- x * 49883, amino acid sequence calculation; Aspergillus oryzae [Masuo 2004]
- x * 50000, SDS-PAGE; Streptomyces sp. [Desai 2016]
- x * 64000, SDS-PAGE; Mus musculus [Maity 1999]
- x * 64000, kidney enzyme; Sus scrofa [Kvamme 1985]
- x * 65000 + x * 68000, protein bands in the ratio 4:1, SDS-PAGE; Rattus norvegicus [Haser 1985]
- x * 65000, kidney enzyme; Rattus norvegicus [Kvamme 1985]
- x * 66000, SDS-PAGE; Bacillus sp. (in: Bacteria) [Kumar 2012]
- x * 68000, SDS-PAGE; Aspergillus oryzae [Bazaraa 2016]
- x * 69000, SDS-PAGE; Aspergillus flavus [Abu-Tahon 2019]
- x * 93500, calculated from amino acid sequence; Pseudomonas nitroreducens [Pu 2013]
- dimer (2 * 43000, glutaminase I, SDS-PAGE); Micrococcus luteus [Moriguchi 1994]
- dimer (2 * 48000, full-length enzyme, SDS-PAGE, 2 * 42000, C-terminally truncated enzyme, SDS-PAGE); Micrococcus luteus [Yoshimune 2006]
- dimer (active kidney-type glutaminase); Homo sapiens [Thangavelu 2012]
- homodimer (2 * 110000, native enzyme, SDS-PAGE); Aspergillus sojae [Ito 2013]
- homodimer (2 * 33500, SDS-PAGE); Escherichia coli [Brown 2008]
- homodimer (2 * 34000, SDS-PAGE); Bacillus subtilis [Brown 2008]
- homodimer (2 * 55000, SDS-PAGE); Sporosarcina pasteurii [Klein 2002]
- homodimer (2 * 66400, deglycosylated enzyme, SDS-PAGE); Aspergillus sojae [Ito 2013]
- homotetramer (4 * 32900, SDS-PAGE); Escherichia coli [Brown 2008]
- homotetramer (4 * 35000, SDS-PAGE); Bacillus cereus [Singh 2013]
- homotetramer (4 * 36200, SDS-PAGE, gelfiltration); Bacillus subtilis [Brown 2008]
- homotrimer or homotetramer (x * 78000 recombinant enzyme, SDS-PAGEm x * 73801, sequence calculation); Papiliotrema flavescens [Ito 2011]
- monomer (1 * 36000, SDS-PAGE); Stenotrophomonas maltophilia [Wakayama 2005]
- monomer (1 * 38500, about, sequence calculation, 1 * 39000, SDS-PAGE); Bacillus licheniformis [Sinsuwan 2012]
- monomer (1 * 48300, full-length enzyme, SDS-PAGE, 1 * 38500, N-terminal large enzyme fragment, after C-terminal cleavage by serine protease, SDS-PAGE); Micrococcus luteus [Yoshimune 2004]
- tetramer (4 * 33000); Acinetobacter glutaminasificans [Holcenberg 1985]
- tetramer (4 * 35000, glutaminase A, SDS-PAGE); Pseudomonas aeruginosa [Oshima 1976]
- tetramer (4 * 36400, SDS-PAGE); Pseudomonas sp. [Abe 1974]
- tetramer (4 * 37000); Pseudomonas chlororaphis subsp. aurantiaca [Lebedeva 1995]
- tetramer (4 * 63200, SDS-PAGE, recombinant enzyme with N-terminal deletion); Rattus norvegicus [Kenny 2003]
- tetramer (4 * 64000, based on amino acid content, recombinant enzyme with N-terminal deletion); Rattus norvegicus [Kenny 2003]
- tetramer (4 * 67000, glutaminase B, SDS-PAGE); Pseudomonas aeruginosa [Oshima 1976]
- tetramer (4 * 73500, SDS-PAGE); Rattus norvegicus [Patel 1984]
- tetramer (GLS1 splice variant GAC); Homo sapiens [DeLaBarre 2011]
- tetramer (inactive kidney-type glutaminase); Homo sapiens [Thangavelu 2012]
- tetramer (the side chain of Phe327, which in all monomers, is part of a hydrophobic cluster located at the tetramer interface, formed by the complementary stacking of Phe327 itself, Ala395, Ile396, Tyr399, in chain A, with its equivalent residues in chain D); Homo sapiens [Cassago 2012]
- trimer (3 * 57000, SDS-PAGE); Rattus norvegicus [Heini 1987]

Molecular weight:
- 110000 Da (2 * 110000, native enzyme, SDS-PAGE); Aspergillus sojae [Ito 2013]
- 110000 Da (PAGE under nondenaturing conditions); Sporosarcina pasteurii [Klein 2002]
- 122000 Da (gel filtration); Pseudomonas sp. [Abe 1974, Katsumata 1972]
- 126000 Da (gel filtration); Rattus norvegicus [Haser 1985]
- 137000 Da (sedimentation equilibrium mehod); Pseudomonas aeruginosa [Soda 1972]
- 13740 Da (calculation from sequence of cDNA); Homo sapiens [Olalla 2001]
- 138100 Da (gel filtration); Bacillus subtilis [Brown 2008]
- 140000 Da (gel filtration); Bacillus cereus [Singh 2013]
- 146000 Da (equilibrium centrifugation); Pseudomonas sp. [Abe 1974]
- 148000 Da; Pseudomonas chlororaphis subsp. aurantiaca [Lebedeva 1995]
- 148800 Da (gel filtration); Escherichia coli [Brown 2008]
- 170500 Da (sucrose density gradient centrifugation); Rattus norvegicus [Heini 1987]
- 249000 Da (gel filtration after dimerization with phosphate); Rattus norvegicus [Haser 1985]
- 259000 Da (gel filtration); Aspergillus sojae [Ito 2013]
- 260000 Da (recombinant enzyme with N-terminal deletion dialyzed versus T-phosphate buffer, pH 8.0, gel filtration); Rattus norvegicus [Kenny 2003]
- 270000 Da (recombinant enzyme, gel filtration); Papiliotrema flavescens [Ito 2011]
- 290000 Da (gel filtration); Rattus norvegicus [Patel 1984]
- 32900 Da (4 * 32900, SDS-PAGE); Escherichia coli [Brown 2008]
- 33000 Da (4 * 33000); Acinetobacter glutaminasificans [Holcenberg 1985]
- 33000 Da (x * 33000, SDS-PAGE); Anabaena sp. [Zhou 2008a]
- 33500 Da (2 * 33500, SDS-PAGE); Escherichia coli [Brown 2008]
- 34000 Da (2 * 34000, SDS-PAGE); Bacillus subtilis [Brown 2008]
- 35000 Da (4 * 35000, SDS-PAGE); Bacillus cereus [Singh 2013]
- 35000 Da (4 * 35000, glutaminase A, SDS-PAGE); Pseudomonas aeruginosa [Oshima 1976]
- 35000 Da (x * 35000, SDS-PAGE); Synechocystis sp. PCC 6803, Bacillus amyloliquefaciens [Zhou 2008b, Ye 2013]
- 36000 Da (1 * 36000, SDS-PAGE); Stenotrophomonas maltophilia [Wakayama 2005]
- 36000 Da (x * 36000, SDS-PAGE); Anabaena sp. [Zhou 2008a]
- 36200 Da (4 * 36200, SDS-PAGE, gelfiltration); Bacillus subtilis [Brown 2008]
- 36400 Da (4 * 36400, SDS-PAGE); Pseudomonas sp. [Abe 1974]
- 37000 Da (4 * 37000); Pseudomonas chlororaphis subsp. aurantiaca [Lebedeva 1995]
- 37000 Da (gel filtration); Bacillus licheniformis [Sinsuwan 2012]
- 37000 Da (x * 37000, SDS-PAGE); Alcaligenes faecalis [Pandian 2015]
- 38500 Da (1 * 38500, about, sequence calculation, 1 * 39000, SDS-PAGE); Bacillus licheniformis [Sinsuwan 2012]
- 38500 Da (1 * 48300, full-length enzyme, SDS-PAGE, 1 * 38500, N-terminal large enzyme fragment, after C-terminal cleavage by serine protease, SDS-PAGE); Micrococcus luteus [Yoshimune 2004]
- 38500 Da (fragment enzyme, SDS-PAGE); Micrococcus luteus [Chantawannakul 2003]
- 38970 Da (N-terminal large enzyme fragment comprising residues 1-368, MALDI-TOF mass spectrometry); Micrococcus luteus [Yoshimune 2004]
- 39000 Da (1 * 38500, about, sequence calculation, 1 * 39000, SDS-PAGE); Bacillus licheniformis [Sinsuwan 2012]
- 41000 Da (gel filtration); Stenotrophomonas maltophilia [Wakayama 2005]
- 42000 Da (2 * 48000, full-length enzyme, SDS-PAGE, 2 * 42000, C-terminally truncated enzyme, SDS-PAGE); Micrococcus luteus [Yoshimune 2006]
- 43000 Da (2 * 43000, glutaminase I, SDS-PAGE); Micrococcus luteus [Moriguchi 1994]
- 43000 Da (x * 43000, SDS-PAGE); Micrococcus luteus [Nandakumar 1999]
- 48000 Da; Micrococcus luteus [Yoshimune 2010]
- 48000 Da (2 * 48000, full-length enzyme, SDS-PAGE, 2 * 42000, C-terminally truncated enzyme, SDS-PAGE); Micrococcus luteus [Yoshimune 2006]
- 48000 Da (recombinant enzyme with N-terminal and C-terminal deletions, SDS-PAGE); Rattus norvegicus [Kenny 2003]
- 48300 Da (1 * 48300, full-length enzyme, SDS-PAGE, 1 * 38500, N-terminal large enzyme fragment, after C-terminal cleavage by serine protease, SDS-PAGE); Micrococcus luteus [Yoshimune 2004]
- 48300 Da (intact enzyme, SDS-PAGE); Micrococcus luteus [Chantawannakul 2003]
- 49700 Da (recombinant enzyme with N-terminal and C-terminal deletions, based on amino acid content); Rattus norvegicus [Kenny 2003]
- 49883 Da (x * 49883, amino acid sequence calculation); Aspergillus oryzae [Masuo 2004]
- 50000 Da (and 70000 Da, SDS-PAGE); Limosilactobacillus reuteri [Jeon 2010]
- 55000 Da (2 * 55000, SDS-PAGE); Sporosarcina pasteurii [Klein 2002]
- 57000 Da (3 * 57000, SDS-PAGE); Rattus norvegicus [Heini 1987]
- 58000 Da (N-PAG, immunoblot analysis, C-terminal antibody reacts with the protein of 65000 Da, while the N-terminal antibody primarily labels a protein of 58000 Da and to a minor degree one of 65000 Da. This strongly suggests that neuroblastoma cells mainly contain an active isoform of PAG lacking the C-terminal end, probably the GAC form, a splicing variant); Homo sapiens [Roberg 2010]
- 63200 Da (4 * 63200, SDS-PAGE, recombinant enzyme with N-terminal deletion); Rattus norvegicus [Kenny 2003]
- 64000 Da (4 * 64000, based on amino acid content, recombinant enzyme with N-terminal deletion); Rattus norvegicus [Kenny 2003]
- 64000 Da (x * 64000, SDS-PAGE); Mus musculus [Maity 1999]
- 64000 Da (x * 64000, kidney enzyme); Sus scrofa [Kvamme 1985]
- 65000 Da (N-PAG, immunoblot analysis, C-terminal antibody reacts with the protein of 65000 Da, while the N-terminal antibody primarily labels a protein of 58000 Da and to a minor degree one of 65000 Da. This strongly suggests that neuroblastoma cells mainly contain an active isoform of PAG lacking the C-terminal end, probably the GAC form, a splicing variant); Homo sapiens [Roberg 2010]
- 65000 Da (SDS-PAGE); Homo sapiens [Castell 2004]
- 65000 Da (x * 65000 + x * 68000, protein bands in the ratio 4:1, SDS-PAGE); Rattus norvegicus [Haser 1985]
- 65000 Da (x * 65000, kidney enzyme); Rattus norvegicus [Kvamme 1985]
- 66000 Da (x * 66000, SDS-PAGE); Bacillus sp. (in: Bacteria) [Kumar 2012]
- 66400 Da (2 * 66400, deglycosylated enzyme, SDS-PAGE); Aspergillus sojae [Ito 2013]
- 67000 Da (4 * 67000, glutaminase B, SDS-PAGE); Pseudomonas aeruginosa [Oshima 1976]
- 67000 Da (gel filtration); Pseudomonas aeruginosa [Soda 1972]
- 68000 Da (x * 65000 + x * 68000, protein bands in the ratio 4:1, SDS-PAGE); Rattus norvegicus [Haser 1985]
- 70000 Da (and 50000 Da, SDS-PAGE); Limosilactobacillus reuteri [Jeon 2010]
- 72600 Da (gel filtration); Bacillus subtilis [Brown 2008]
- 73500 Da (4 * 73500, SDS-PAGE); Rattus norvegicus [Patel 1984]
- 73801 Da (x * 78000 recombinant enzyme, SDS-PAGEm x * 73801, sequence calculation); Papiliotrema flavescens [Ito 2011]
- 74900 Da (gel filtration); Escherichia coli [Brown 2008]
- 78000 Da (x * 78000 recombinant enzyme, SDS-PAGEm x * 73801, sequence calculation); Papiliotrema flavescens [Ito 2011]
- 86000 Da (C-terminally truncated enzyme, gel filtration); Micrococcus luteus [Yoshimune 2006]
- 86000 Da (glutaminase I and II, gel filtration); Micrococcus luteus [Moriguchi 1994]
- 88800 Da (gel filtration); Mus musculus [Segura 1995]
- 90000 Da (glutaminase B, gel filtration); Escherichia coli [Prusiner 1976]
- 93500 Da (x * 93500, calculated from amino acid sequence); Pseudomonas nitroreducens [Pu 2013]
- 95000 Da (sucrose density gradient centrifugation); Mus musculus [Segura 1995]
- 96000 Da (full-length enzyme, gel filtration); Micrococcus luteus [Yoshimune 2006]

pH optimum:
- 10; Pseudomonas nitroreducens [Pu 2013]
- 11; Bacillus sp. (in: Bacteria) [Kumar 2012]
- 6; Anabaena sp. [Zhou 2008a]
- 6.5; Bacillus amyloliquefaciens [Ye 2013]
- 7; Lacticaseibacillus rhamnosus, Aspergillus oryzae, Streptomyces sp. [Weingand-Ziade 2003, Bazaraa 2016, Desai 2016]
- 7 (assay at); Gallus gallus, Columba livia, Sceloporus undulatus, Naganishia albida, Papiliotrema flavescens [Watford 2005, Ito 2011]
- 7 (hydrolysis of L-Asn and L-Gln); Acinetobacter glutaminasificans [Holcenberg 1985]
- 7.1-9 (hydrolysis of Gln, glutaminase B); Escherichia coli [Prusiner 1976]
- 7.4 (assay at); Homo sapiens, Mus musculus [Perez-Gomez 2005, Buschdorf 2006, Masson 2006]
- 7.5; Anabaena sp., Limosilactobacillus reuteri, Bacillus cereus [Zhou 2008a, Jeon 2009, Jeon 2010, Singh 2013]
- 7.5 (assay at); Micrococcus luteus, Aspergillus oryzae, Bacillus licheniformis [Yoshimune 2004, Masuo 2004, Yoshimune 2010, Sinsuwan 2012]
- 7.5-8; Escherichia coli, Bacillus subtilis [Brown 2008]
- 7.5-8.5 (purified enzyme); Penicillium palitans [Ali 2009]
- 7.6-7.8; Triticale sp. [Sidel'nikova 2001]
- 7.7-8.5; Rattus norvegicus [Patel 1984]
- 7.9-8.1; Sus scrofa, Canis lupus familiaris [Roberts 1960]
- 8; Micrococcus luteus, Mus musculus, Trichoderma reesei, Aspergillus flavus [Nandakumar 1999, Maity 1999, Karahan 2014, Abu-Tahon 2019]
- 8 (assay at); Homo sapiens, Rattus norvegicus, Thermotoga maritima [Romero-Gomez 2004, Kaufmann 2008, List 2012]
- 8 (glutaminase I); Micrococcus luteus [Moriguchi 1994]
- 8-8.5; Rattus norvegicus [Michalik 1992]
- 8-9 (enzyme from strain RIB40); Aspergillus oryzae [Masuo 2005]
- 8.3-9.2 (formation of gamma-glutamyl hydroxamate from L-Gln and NH2OH); Escherichia coli [Prusiner 1976]
- 8.5; Mus musculus, Pseudomonas aeruginosa [Campos 1998, Soda 1972]
- 8.5 (assay at); Mus musculus [Jaisson 2009]
- 8.5 (glutaminase II); Micrococcus luteus [Moriguchi 1994]
- 8.6; Rattus norvegicus [Ardawi 1984]
- 8.6 (assay at); Homo sapiens [Roberg 2010]
- 8.8-9.5; Synechocystis sp. PCC 6803 [Zhou 2008b]
- 9; Sporosarcina pasteurii, Stenotrophomonas maltophilia, Aspergillus sojae, Geobacillus thermodenitrificans [Klein 2002, Wakayama 2005, Ito 2013, Shah 2019]
- 9.5; Aspergillus fumigatus [Dutta 2015]

pH range:
- 4-8.5 (more than 50% activity between pH 4.0 and 8.5); Bacillus amyloliquefaciens [Ye 2013]
- 5-11 (over 40% activity at pH 5 and over 70"% at pH 11); Limosilactobacillus reuteri [Jeon 2010]
- 5-12 (activity range); Bacillus sp. (in: Bacteria) [Kumar 2012]
- 5.5-11; Aspergillus oryzae [Masuo 2005]
- 6-11 (pH 6.0: about 55% of maximal activity, pH 11.0: about 55% of maximal activity, hydrolysis of Gln); Escherichia coli [Prusiner 1976]
- 6-8; Pseudomonas chlororaphis subsp. aurantiaca [Lebedeva 1995]
- 7-8 (more than 70% relative activity in pH range from 7.0 to 8.0. Loss of activity is elevated at higher pH (above 8.0), and the enzyme retains 27% of optimum activity when assayed at pH 8.5); Bacillus cereus [Singh 2013]
- 7.5-9; Pseudomonas aeruginosa [Soda 1972]
- 8-12 (about 85% activity at pH 8.0, about 90% activity at pH 9.0, 100% activity at pH 10.0, about 45% activity at pH 11.0, about 30% activity at pH 12.0); Pseudomonas nitroreducens [Pu 2013]

Temperature optimum:
- 20 °C; Anabaena sp. [Zhou 2008a]
- 25 °C (assay at); Thermotoga maritima [List 2012]
- 30 °C; Streptomyces sp. [Desai 2016]
- 30 °C (assay at); Micrococcus luteus, Aspergillus oryzae, Mus musculus, Bacillus licheniformis [Yoshimune 2004, Masuo 2004, Jaisson 2009, Yoshimune 2010, Sinsuwan 2012]
- 30 °C (enzyme from strain RIB40); Aspergillus oryzae [Masuo 2005]
- 30-40 °C; Aspergillus oryzae, Bacillus cereus [Bazaraa 2016, More 2018]
- 35 °C; Bacillus cereus [Singh 2013]
- 37 °C; Sporosarcina pasteurii, Anabaena sp., Pseudomonas nitroreducens [Klein 2002, Zhou 2008a, Pu 2013]
- 37 °C (assay at); Homo sapiens, Mus musculus, Naganishia albida, Papiliotrema flavescens [Romero-Gomez 2004, Masson 2006, Roberg 2010, Ito 2011]
- 37-42 °C; Synechocystis sp. PCC 6803 [Zhou 2008b]
- 38 °C (assay at); Gallus gallus, Columba livia, Sceloporus undulatus [Watford 2005]
- 40 °C; Limosilactobacillus reuteri, Aspergillus flavus [Jeon 2009, Jeon 2010, Abu-Tahon 2019]
- 50 °C; Micrococcus luteus, Lacticaseibacillus rhamnosus, Aspergillus sojae, Trichoderma reesei, Aspergillus fumigatus [Nandakumar 1999, Weingand-Ziade 2003, Ito 2013, Karahan 2014, Dutta 2015]
- 50 °C (glutaminase I and II); Micrococcus luteus [Moriguchi 1994]
- 60 °C; Stenotrophomonas maltophilia, Bacillus amyloliquefaciens [Wakayama 2005, Ye 2013]
- 60 °C (purified enzyme); Penicillium palitans [Ali 2009]
- 70 °C; Bacillus sp. (in: Bacteria), Geobacillus thermodenitrificans [Kumar 2012, Shah 2019]

Temperature range:
- 20-60 °C; Aspergillus oryzae [Masuo 2005]
- 20-60 °C (over 70% activity at 20°C and ca. 90% at 60°C); Limosilactobacillus reuteri [Jeon 2010]
- 25 °C (40% of maximum activity); Aspergillus oryzae [Bazaraa 2016]
- 30-42 °C (about 50% activity at 30°C, about 60% activity at 32°C, about 80% activity at 35°C, 100% activity at 37°C, about 75% activity at 40°C, about 55% activity at 42°C); Pseudomonas nitroreducens [Pu 2013]
- 30-45 °C (the enzyme shows relative activity above 70% for temperature range from 30 to 45°C and inactivation of enzyme at higher temperature above 50°C); Bacillus cereus [Singh 2013]
- 35-85 °C (activity range); Bacillus sp. (in: Bacteria) [Kumar 2012]

References:
[Heini 1987] Heini, H.G.; Gebhardt, R.; Brecht, A.; Mecke, D. Purification and characterization of rat liver glutaminase (1987), Eur. J. Biochem., 162, 541-546.
[Kvamme 1985] Kvamme, E.; Torgner, I.A.A.; Svenneby, G. Glutaminase from mammalian tissues (1985), Methods Enzymol., 113, 241-256.
[Holcenberg 1985] Holcenberg, J.S. Glutaminase from Acinetobacter glutaminsificans (1985), Methods Enzymol., 113, 257-263.
[Haser 1985] Haser, W.G.; Shaphiro, R.A.; Curthoys, N.P. Comparison of the phosphate-dependent glutaminase obtained from rat brain and kidney (1985), Biochem. J., 229, 399-408.
[Patel 1984] Patel, M.; McGivan, J.D. Partial purification and properties of rat liver glutaminase (1984), Biochem. J., 220, 583-590.
[Ardawi 1984] Ardawi, M.S.M.; Newsholme, E.A. Intracellular localization and properties of phosphate-dependent glutaminase in rat mesenteric lymph nodes (1984), Biochem. J., 217, 289-296.
[Morehouse 1981] Morehouse, R.F.; Curthoys, N.P. Properties of rat renal phosphate-dependent glutaminase coupled to Sepharose. Evidence that dimerization is essential for activation (1981), Biochem. J., 193, 709-716.
[Oshima 1976] Oshima, M.; Yamamoto, T.; Soda, K. Further characterization of glutaminase isoenzymes from Pseudomonas aeruginosa (1976), Agric. Biol. Chem., 40, 2251-2256.
[Prusiner 1976] Prusiner, S.; Davis, J.N.; Stadtman, E.R. Regulation of glutaminase B in Escherichia coli. I. Purification, properties, and cold lability (1976), J. Biol. Chem., 251, 3447-3456.
[Abe 1974] Abe, T.; Takenaka, O.; Inada, Y. Reinvestigation of the physicochemical and enzymic properties of L-glutaminase from Pseudomonas (1974), Biochim. Biophys. Acta, 358, 113-116.
[Katsumata 1972] Katsumata, H.; Katsumata, R.; Abe, T.; Takenaka, O.; Inada, Y. Purification and physicochemical properties of L-glutaminase from Pseudomonas (1972), Biochim. Biophys. Acta, 289, 405-409.
[Roberts 1960] Roberts, E. Glutaminase (1960), The Enzymes, 2nd Ed (Boyer, P. D. , Lardy, H. , Myrbäck, K. , eds. ), 4, 285-300.
[Moriguchi 1994] Moriguchi, M.; Sakai, K.; Tateyama, R.; Furuta, Y.; Wakayama, M. Isolation and characterization of salt-tolerant glutaminases from marine Micrococcus luteus K-3 (1994), J. Ferment. Bioeng., 77, 621-625.
[Campos 1998] Campos, J.A.; Aledo, J.C.; del Castillo-Olivares, A.; del Valle, A.E.; de Castro, I.N.; Marquez, J. Involvement of essential cysteine and histidine residues in the activity of isolated glutaminase from tumour cells (1998), Biochim. Biophys. Acta, 1429, 275-283.
[Nandakumar 1999] Nandakumar, R.; Wakayama, M.; Nagano, Y.; Kawamura, T.; Sakai, K.; Moriguchi, M. Overexpression of salt-tolerant glutaminase from Micrococcus luteus K-3 in Escherichia coli and its purification (1999), Protein Expr. Purif., 15, 155-161.
[Michalik 1992] Michalik, M.; Nelson, J.; Erecinska, M. Glutamate production in islets of Langerhans: properties of phosphate-activated glutaminase (1992), Metabolism, 41, 1319-1326.
[Maity 1999] Maity, P.; Chakraborty, S.; Bhattacharya, P.; Sarkar, R. Isolation and purification of phosphate dependent glutaminase from sarcoma-180 tumor and its antineoplastic effects on murine model system (1999), J. Exp. Clin. Cancer Res., 18, 475-480.
[Segura 1995] Segura, J.A.; Aledo, J.C.; Gomez-Biedma, S.; Nunez de Castro, I. Tumor glutaminase purification (1995), Protein Expr. Purif., 7, 343-351.
[Chantawannakul 2003] Chantawannakul, P.; Yoshimune, K.; Shirakihara, Y.; Shiratori, A.; Wakayama, M.; Moriguchi, M. Crystallization and preliminary X-ray crystallographic studies of salt-tolerant glutaminase from Micrococcus luteus K-3 (2003), Acta Crystallogr. Sect. D, 59, 566-568.
[Sidel'nikova 2001] Sidel'nikova, L.I.; Evstigneeva, Z.G.; Solov'eva, N.A.; Shatilov, V.R. Characterization of glutaminase from Triticale (2001), Appl. Biochem. Microbiol., 37, 569-573.
[Weingand-Ziade 2003] Weingand-Ziade, A.; Gerber-Decombaz, C.; Affolter, M. Functional characterization of a salt- and thermotolerant glutaminase from Lactobacillus rhamnosus (2003), Enzyme Microb. Technol., 32, 862-867.
[Olalla 2001] Olalla, L.; Aledo, J.C.; Bannenberg, G.; Marquez, J. The C-terminus of human glutaminase L mediates association with PDZ domain-containing proteins (2001), FEBS Lett., 488, 116-122.
[Klein 2002] Klein, M.; Kaltwasser, H.; Jahns, T. Isolation of a novel, phosphate-activated glutaminase from Bacillus pasteurii (2002), FEMS Microbiol. Lett., 206, 63-67.
[Castell 2004] Castell, L.; Vance, C.; Abbott, R.; Marquez, J.; Eggleton, P. Granule localization of glutaminase in human neutrophils and the consequence of glutamine utilization for neutrophil activity (2004), J. Biol. Chem., 279, 13305-13310.
[Kenny 2003] Kenny, J.; Bao, Y.; Hamm, B.; Taylor, L.; Toth, A.; Wagers, B.; Curthoys, N.P. Bacterial expression, purification, and characterization of rat kidney-type mitochondrial glutaminase (2003), Protein Expr. Purif., 31, 140-148.
[Soda 1972] Soda, K.; Oshima, M.; Yamamoto, T. Purification and properties of isozymes of glutaminase from Pseudomonas aeruginosa (1972), Biochem. Biophys. Res. Commun., 46, 1278-1284.
[Lebedeva 1995] Lebedeva, Z.I.; Berezov, T.T. Molecular and catalytic properties of bacterial glutamin-(asparagin-)ase (1995), Vestn. Akad. Med. Nauk SSSR, 2, 57-61.
[Yoshimune 2006] Yoshimune, K.; Shirakihara, Y.; Shiratori, A.; Wakayama, M.; Chantawannakul, P.; Moriguchi, M. Crystal structure of a major fragment of the salt-tolerant glutaminase from Micrococcus luteus K-3 (2006), Biochem. Biophys. Res. Commun., 346, 1118-1124.
[Perez-Gomez 2005] Perez-Gomez, C.; Campos-Sandoval, J.A.; Alonso, F.J.; Segura, J.A.; Manzanares, E.; Ruiz-Sanchez, P.; Gonzalez, M.E.; Marquez, J.; Mates, J.M. Co-expression of glutaminase K and L isoenzymes in human tumour cells (2005), Biochem. J., 386, 535-542.
[Watford 2005] Watford, M.; Wu, G. Glutamine metabolism in uricotelic species: variation in skeletal muscle glutamine synthetase, glutaminase, glutamine levels and rates of protein synthesis (2005), Comp. Biochem. Physiol. B, 140B, 607-614.
[Yoshimune 2004] Yoshimune, K.; Yamashita, R.; Masuo, N.; Wakayama, M.; Moriguchi, M. Digestion by serine proteases enhances salt tolerance of glutaminase in the marine bacterium Micrococcus luteus K-3 (2004), Extremophiles, 8, 441-446.
[Masuo 2005] Masuo, N.; Yoshimune, K.; Ito, K.; Matsushima, K.; Koyama, Y.; Moriguchi, M. Micrococcus luteus K-3-type glutaminase from Aspergillus oryzae RIB40 is salt-tolerant (2005), J. Biosci. Bioeng., 100, 576-578.
[Buschdorf 2006] Buschdorf, J.P.; Li Chew, L.; Zhang, B.; Cao, Q.; Liang, F.Y.; Liou, Y.C.; Zhou, Y.T.; Low, B.C. Brain-specific BNIP-2-homology protein Caytaxin relocalises glutaminase to neurite terminals and reduces glutamate levels (2006), J. Cell Sci., 119, 3337-3350.
[Romero-Gomez 2004] Romero-Gomez, M.; Ramos-Guerrero, R.; Grande, L.; de Teran, L.C.; Corpas, R.; Camacho, I.; Bautista, J.D. Intestinal glutaminase activity is increased in liver cirrhosis and correlates with minimal hepatic encephalopathy (2004), J. Hepatol., 41, 49-54.
[Wakayama 2005] Wakayama, M.; Yamagata, T.; Kamemura, A.; Bootim, N.; Yano, S.; Tachiki, T.; Yoshimune, K.; Moriguchi, M. Characterization of salt-tolerant glutaminase from Stenotrophomonas maltophilia NYW-81 and its application in Japanese soy sauce fermentation (2005), J. Ind. Microbiol. Biotechnol., 32, 383-390.
[Masson 2006] Masson, J.; Darmon, M.; Conjard, A.; Chuhma, N.; Ropert, N.; Thoby-Brisson, M.; Foutz, A.S.; Parrot, S.; Miller, G.M.; Jorisch, R.; Polan, J.; Hamon, M.; Hen, R.; Rayport, S. Mice lacking brain/kidney phosphate-activated glutaminase have impaired glutamatergic synaptic transmission, altered breathing, disorganized goal-directed behavior and die shortly after birth (2006), J. Neurosci., 26, 4660-4671.
[Masuo 2004] Masuo, N.; Ito, K.; Yoshimune, K.; Hoshino, M.; Matsushima, K.; Koyama, Y.; Moriguchi, M. Molecular cloning, overexpression, and purification of Micrococcus luteus K-3-type glutaminase from Aspergillus oryzae RIB40 (2004), Protein Expr. Purif., 38, 272-278.
[Kaufmann 2008] Kaufmann, Y.; Todorova, V.K.; Luo, S.; Klimberg, V.S. Glutamine affects glutathione recycling enzymes in a DMBA-induced breast cancer model (2008), Nutr. Cancer, 60, 518-525.
[Brown 2008] Brown, G.; Singer, A.; Proudfoot, M.; Skarina, T.; Kim, Y.; Chang, C.; Dementieva, I.; Kuznetsova, E.; Gonzalez, C.F.; Joachimiak, A.; Savchenko, A.; Yakunin, A.F. Functional and structural characterization of four glutaminases from Escherichia coli and Bacillus subtilis (2008), Biochemistry, 47, 5724-5735.
[Zhou 2008a] Zhou, J.X.; Zhou, J.; Yang, H.M.; Chen, M.; Huang, F. Characterization of two glutaminases from the filamentous cyanobacterium Anabaena sp. PCC 7120 (2008), FEMS Microbiol. Lett., 289, 241-249.
[Zhou 2008b] Zhou, J.; Zhou, J.; Yang, H.; Yan, C.; Huang, F. Characterization of a sodium-regulated glutaminase from cyanobacterium Synechocystis sp. PCC 6803 (2008), Sci. China C Life Sci., 51, 1066-1075.
[Jeon 2009] Jeon, J.; Lee, H.; So, J. Glutaminase activity of Lactobacillus reuteri KCTC3594 and expression of the activity in other Lactobacillus spp. by introduction of the glutaminase gene (2009), Afr. J. Microbiol. Res., 3, 605-609.
[Jeon 2010] Jeon, J.M.; Lee, H.I.; Han, S.H.; Chang, C.S.; So, J.S. Partial purification and characterization of glutaminase from Lactobacillus reuteri KCTC3594 (2010), Appl. Biochem. Biotechnol., 162, 146-154.
[Jaisson 2009] Jaisson, S.; Veiga-da-Cunha, M.; Van Schaftingen, E. Molecular identification of omega-amidase, the enzyme that is functionally coupled with glutamine transaminases, as the putative tumor suppressor Nit2 (2009), Biochimie, 91, 1066-1071.
[Yoshimune 2010] Yoshimune, K.; Shirakihara, Y.; Wakayama, M.; Yumoto, I. Crystal structure of salt-tolerant glutaminase from Micrococcus luteus K-3 in the presence and absence of its product L-glutamate and its activator Tris (2010), FEBS J., 277, 738-748.
[Roberg 2010] Roberg, B.A.; Torgner, I.A.; Kvamme, E. Kinetics of a novel isoform of phosphate activated glutaminase (PAG) in SH-SY5Y neuroblastoma cells (2010), Neurochem. Res., 35, 875-880.
[Ali 2009] Ali, T.; Ali, N.; Mohamed, L. Glutamine amidohydrolase from Penicillium politans NRC 510 (2009), Pol. J. Food Nutr. Sci., 59, 211-217.
[Kumar 2012] Kumar, L.; Singh, B.; Adhikari, D.K.; Mukherjee, J.; Ghosh, D. A temperature and salt-tolerant L-glutaminase from Gangotri region of uttarakhand himalaya: enzyme purification and characterization (2012), Appl. Biochem. Biotechnol., 166, 1723-1735.
[DeLaBarre 2011] DeLaBarre, B.; Gross, S.; Fang, C.; Gao, Y.; Jha, A.; Jiang, F.; Song J, J.; Wei, W.; Hurov, J.B. Full-length human glutaminase in complex with an allosteric inhibitor (2011), Biochemistry, 50, 10764-10770.
[List 2012] List, F.; Bocola, M.; Haeger, M.C.; Sterner, R. Constitutively active glutaminase variants provide insights into the activation mechanism of anthranilate synthase (2012), Biochemistry, 51, 2812-2818.
[Ito 2011] Ito, K.; Umitsuki, G.; Oguma, T.; Koyama, Y. Salt-tolerant and thermostable glutaminases of Cryptococcus species form a new glutaminase family (2011), Biosci. Biotechnol. Biochem., 75, 1317-1324.
[Cassago 2012] Cassago, A.; Ferreira, A.P.; Ferreira, I.M.; Fornezari, C.; Gomes, E.R.; Greene, K.S.; Pereira, H.M.; Garratt, R.C.; Dias, S.M.; Ambrosio, A.L. Mitochondrial localization and structure-based phosphate activation mechanism of glutaminase C with implications for cancer metabolism (2012), Proc. Natl. Acad. Sci. USA, 109, 1092-1097.
[Thangavelu 2012] Thangavelu, K.; Pan, C.Q.; Karlberg, T.; Balaji, G.; Uttamchandani, M.; Suresh, V.; Schueler, H.; Low, B.C.; Sivaraman, J. Structural basis for the allosteric inhibitory mechanism of human kidney-type glutaminase (KGA) and its regulation by Raf-Mek-Erk signaling in cancer cell metabolism (2012), Proc. Natl. Acad. Sci. USA, 109, 7705-7710.
[Sinsuwan 2012] Sinsuwan, S.; Yongsawatdigul, J.; Chumseng, S.; Yamabhai, M. Efficient expression and purification of recombinant glutaminase from Bacillus licheniformis (GlsA) in Escherichia coli (2012), Protein Expr. Purif., 83, 52-58.
[Singh 2013] Singh, P.; Banik, R.M. Biochemical characterization and antitumor study of L-glutaminase from Bacillus cereus MTCC 1305 (2013), Appl. Biochem. Biotechnol., 171, 522-531.
[Ito 2013] Ito, K.; Hanya, Y.; Koyama, Y. Purification and characterization of a glutaminase enzyme accounting for the majority of glutaminase activity in Aspergillus sojae under solid-state culture (2013), Appl. Microbiol. Biotechnol., 97, 8581-8590.
[Karahan 2014] Karahan, M.; Karakus, E.; Buelbuel, D.; Ataci, N. Immobilization of glutaminase enzyme from Hypocria jecorina on polyacrylic acid: preparation and biochemical characterization (2014), Artif. Cells Nanomed. Biotechnol., 42, 262-267.
[Pu 2013] Pu, H.; Wang, Q.; Zhu, F.; Cao, X.; Xin, Y.; Luo, L.; Yin, Z. Cloning, expression of glutaminase from Pseudomonas nitroreducens and application to theanine synthesis (2013), Biocatal. Biotransform., 31, 1-7.
[Pandian 2015] Pandian, S.; Deepak, V.; Sivasubramaniam, S.; Nellaiah, H.; Sundar, K. Optimization and purification of anticancer enzyme L-glutaminase from Alcaligenes faecalis KLU102 (2015), Biologia, 69, 1644-1651.
[Ye 2013] Ye, M.; Liu, X.; Zhao, L. Production of a novel salt-tolerant L-glutaminase from Bacillus amyloliquefaciens using agro-industrial residues and its application in chinese soy sauce fermentation (2013), Biotechnology, 12, 25-35.
[Dutta 2015] Dutta, S.; Ghosh, S.; Pramanik, S. L-asparaginase and L-glutaminase from Aspergillus fumigatus WL002 Production and some physicochemical properties (2015), Appl. Biochem. Microbiol., 51, 425-431 .
[Bazaraa 2016] Bazaraa, W.; Alian, A.; El-Shimi, N.; Mohamed, R. Purification and characterization of extracellular glutaminase from Aspergillus oryzae NRRL 32567 (2016), Biocatal. Agricult. Biotechnol., 6, 76-81 .
[Desai 2016] Desai, S.; Chopra, S.; Hungund, B. Production, purification and characterization of L-glutaminase from Streptomyces sp. isolated from soil (2016), J. Appl. Pharm. Sci., 6, 100-105 .
[Abu-Tahon 2019] Abu-Tahon, M.A.; Isaac, G.S. Purification, characterization and anticancer efficiency of L-glutaminase from Aspergillus flavus (2019), J. Gen. Appl. Microbiol., 65, 284-292 .
[More 2018] More, S.; Swamy, R.; Mohan, N.; Navyashree, M.; Janardhan, B.; Niyonzima, F. Purification and characterization of anti-cancer L-glutaminase of Bacillus cereus strain LC13 (2018), Proc. Natl. Acad. Sci. India: Sect. B Biol. Sci., 88, 695-705 .
[Shah 2019] Shah, L.; Nadeem, M.; Khan, J.; Zeyadi, M.; Zamzami, M.; Mohammed, K. Recombinant L-glutaminase obtained from Geobacillus thermodenitrificans DSM-465 characterization and in silico elucidation of conserved structural domains (2019), RSC Adv., 9, 4258-4267 .